Organism: Homo sapiens
Source: UbiBrowser, known E3 ligase substrates

Substrates (6):
- NABP2 (nucleic acid binding protein 2): PMID 25249620
- SNAI1 (snail family transcriptional repressor 1): PMID 24157836
- ABL1 (ABL proto-oncogene 1, non-receptor tyrosine kinase): PMID 24658274
- DCTN1 (dynactin subunit 1)
- IREB2 (iron responsive element binding protein 2): PMID 19762597
- SNCA (synuclein alpha): PMID 31167929

E3 family: F-box
E3 ubiquitin ligase: FBXL5 (F-box and leucine rich repeat protein 5)
